Reaction: NADH + H(+) + (-)-thujan-3-one = NAD(+) + (-)-thujan-3-ol
Mass and charge balanced.

The same reaction in each source database:
- MetaCyc: (-)-thujan-3-ol + NAD+ = (-)-thujan-3-one + NADH + H+
- ModelSEED: NAD + (-)-thujan-3-ol = NADH + H+ + (-)-thujan-3-one

Names: (-)-thujanol dehydrogenase; RXN-13053.c
EC numbers: 1.1.1; 1.1.1.-
Source identifiers: MetaCyc RXN-13053, ModelSEED rxn23345
MetaNetX MNXR117881
